Organism: Homo sapiens
Source: OmniPath curated transcription factor targets

Targets, with the resources that list them (1):
- POU1F1 (POU class 1 homeobox 1): CollecTRI, DoRothEA, ExTRI, GEREDB, HTRI, HTRIdb; PMID 17445765, 18653712, 20381582

Transcription factor: PROP1 (PROP paired-like homeobox 1)
